Organism: Talaromyces marneffei (strain ATCC 18224 / CBS 334.59 / QM 7333) (Penicillium marneffei)

Sub-pathway: L-methionine from S-methyl-5-thio-alpha-D-ribose 1-phosphate
Step 1 of 6: Methylthioribose-1-phosphate isomerase, gene mri1, UniProt B6QRG1, EC 5.3.1.23
  5-(methylsulfanyl)-alpha-D-ribose 1-phosphate = 5-(methylsulfanyl)-D-ribulose 1-phosphate [RHEA:19989]
  Location: Cytoplasm. Nucleus
  Function: Catalyzes the interconversion of methylthioribose-1-phosphate (MTR-1-P) into methylthioribulose-1-phosphate (MTRu-1-P).
  Evidence for the pathway: by sequence model
Step 2 of 6: Methylthioribulose-1-phosphate dehydratase, gene mde1, UniProt B6QQ13, EC 4.2.1.109
  5-(methylsulfanyl)-D-ribulose 1-phosphate = 5-methylsulfanyl-2,3-dioxopentyl phosphate + H2O [RHEA:15549]
  Cofactors: Zn(2+)
  Location: Cytoplasm
  Function: Catalyzes the dehydration of methylthioribulose-1-phosphate (MTRu-1-P) into 2,3-diketo-5-methylthiopentyl-1-phosphate (DK-MTP-1-P).
  Evidence for the pathway: by sequence model

Pathway: L-methionine biosynthesis via salvage pathway (amino-acid biosynthesis) in Talaromyces marneffei (strain ATCC 18224 / CBS 334.59 / QM 7333) (Penicillium marneffei).
